Pathway: dUMP biosynthesis
Organism: Escherichia coli O157:H7

Class: Pyrimidine metabolism

Sub-pathway: dUMP from dCTP (dUTP route)
Step 1 of 2: dCTP deaminase, gene dcd (Z3233), UniProt P63902, EC 3.5.4.13
  dCTP + H2O + H(+) = dUTP + NH4(+) [RHEA:22680]
  Function: Catalyzes the deamination of dCTP to dUTP.
  Evidence for the pathway: by sequence model
Step 2 of 2: Deoxyuridine 5'-triphosphate nucleotidohydrolase, gene dut (Z5064), UniProt P64007, EC 3.6.1.23
  dUTP + H2O = dUMP + diphosphate + H(+) [RHEA:10248]
  Cofactors: Mg(2+)
  Evidence for the pathway: by sequence model
